RHEA:11592: dihydromonacolin L-[lovastatin nonaketide synthase] thioesterase

Enzyme classification: EC 3.1.2.31, dihydromonacolin L-[lovastatin nonaketide synthase] thioesterase
Equation: dihydromonacolin L-[lovastatin nonaketide synthase] + H2O = holo-[lovastatin nonaketide synthase] + dihydromonacolin L carboxylate + H(+)
Left side:
- dihydromonacolin L-[lovastatin nonaketide synthase]: GENERIC:10043; reactive part O-[S-(dihydromonacolin L carboxy)pantetheine-4'-phosphoryl]-L-serine residue (CHEBI:79032)
- H2O [water]: CHEBI:15377; formula H2O, charge 0; SMILES O
Right side:
- holo-[lovastatin nonaketide synthase]: GENERIC:10042; reactive part O-(pantetheine-4'-phosphoryl)-L-serine residue (CHEBI:64479)
- dihydromonacolin L carboxylate: CHEBI:79031; formula C19H31O4, charge -1; SMILES C[C@@H]1CC[C@@H]2[C@@H](CC[C@@H](O)C[C@@H](O)CC(=O)[O-])[C@@H](C)C=C[C@H]2C1
- H(+) [hydron]: CHEBI:15378; formula H, charge 1; SMILES [H+]
Reaction SMILES (left to right): *N[C@@H](COP(=O)([O-])OCC(C)(C)[C@@H](O)C(=O)NCCC(=O)NCCSC(=O)C[C@H](O)C[C@H](O)CC[C@H]1[C@@H](C)/C=C\[C@@]2([H])C[C@H](C)CC[C@]12[H])C(*)=O.[H]O[H]>>*N[C@@H](COP(=O)([O-])OCC(C)(C)[C@@H](O)C(=O)NCCC(=O)NCCS)C(*)=O.[H][C@@]12/C=C\[C@H](C)[C@H](CC[C@@H](O)C[C@@H](O)CC(=O)[O-])[C@@]1([H])CC[C@@H](C)C2.[H+]
Status: approved, chemically balanced.
Cross-references: MetaCyc RXN-15690; KEGG R11187
Specific form of: a thioester + H2O = a thiol + a carboxylate + H(+) (RHEA:82919)

Enzymes curated in Swiss-Prot (3 proteins, 3 organisms):
- Aspergillus terreus: lovG, Dihydromonacolin L-[lovastatin nonaketide synthase] thioesterase (Q9Y7C9; physiological direction left-to-right; experimental; PMID:23653178, PMID:33558520)
- Aspergillus terreus (strain NIH 2624 / FGSC A1156): lovG, Dihydromonacolin L-[lovastatin nonaketide synthase] thioesterase (Q0C8M2; physiological direction left-to-right; experimental; PMID:23653178)
- Monascus pilosus (Red mold): mokD, Esterase mokD (Q3S2U0; by similarity)

Literature: PMID:23653178
